Possible Homo sapiens genes, matched automatically to the figure's text: PMPCA

Caption: AmpR positively regulates resistance to β-lactam antibiotics by upregulating expression of the amp genes, nagZ and downregulating creD. In addition, AmpR affects fluoroquinolone resistance by negatively regulating expression of mexT, the positive regulator of the MexEF-OprN efflux pump. Expression of the virulence and stress response sigma factor, RpoS and QS-regulated acute virulence factors is downregulated in PAOΔampR, indicating positive AmpR regulation. AmpR also negatively regulates biofilm formation via an unknown mechanism. AmpR modulates levels of the small RNA rsmZ, whose levels are lower in PAOΔampR with a corresponding enhanced expression of RsmA. Downregulation of some of the T3SS genes in the ampR mutant is possibly by regulating ptrB expression, via PrtR. Further, two major regulators of the alginate biosynthetic pathway, AlgT/U and AlgB are negatively regulated by AmpR, thereby potentially also regulating alginate production. Whether these AmpR interactions are direct or indirect needs to be investigated.
Paper: The Regulatory Repertoire of Pseudomonas aeruginosa AmpC ß-Lactamase Regulator AmpR Includes Virulence Genes. Deepak Balasubramanian, et al. PLoS One. 2012;7(3):e34067. PMC3315558, F12
Pathway figure: The Regulatory Repertoire of Pseudomonas aeruginosa AmpC ß-Lactamase Regulator AmpR Includes Virulence Genes
